(Z)-N-(sulfonatooxy)prop-2-enimidothioate = allyl isothiocyanate + sulfate
Rhea reaction RHEA:69272

Left side:
- (Z)-N-(sulfonatooxy)prop-2-enimidothioate: CHEBI:183062; formula C4H5NO4S2, charge -2; SMILES C=CC/C([S-])=N/OS(=O)(=O)[O-]
Right side:
- allyl isothiocyanate: CHEBI:73224; formula C4H5NS, charge 0; SMILES C=CCN=C=S
- sulfate: CHEBI:16189; formula O4S, charge -2; SMILES O=S(=O)([O-])[O-]
Reaction SMILES (left to right): C=CC/C([S-])=N/OS(=O)(=O)[O-]>>C=CCN=C=S.O=S(=O)([O-])[O-]
Status: approved, chemically balanced.
Cross-references: MetaCyc RXN-18220
Comment: This reaction can occur spontaneously.
Specific form of: a (Z)-N-(sulfonatooxy)alkenimidothioate = an alkenyl isothiocyanate + sulfate (RHEA:69268)

Enzymes curated in Swiss-Prot (1 proteins, 1 organisms):
- Thlaspi arvense (Field penny-cress): TFP, N-(sulfonatooxy)prop-2-enimidothioate sulfolyase (G1FNI6; experimental; PMID:21783213)

Literature: PMID:21783213, PMID:11752388, PMID:18987211, PMID:17139450, PMID:15845404, PMID:19224919
